Molecular Mechanisms of Kidney Injury and Repair
Molecular Mechanisms of Kidney Injury and Repair. Sandra Rayego-Mateos, et al. Int J Mol Sci. 2022 Feb;23(3):1542. PMC8835923, F2

Principal hallmarks of senescent cells. Many different stimuli may cause a DNA damage in the cell and activate the DNA-Damage Response (DDR), which may produce the expression of the Cell-Cycle Arrest (CCA) molecules. Prolonged activation of DDR and CCA proteins produce cellular senescence and the release of the Senescent-Associated Secretory Phenotype (SASP), enriched in different proinflammatory, profibrotic and growth factors that are regulated by NF-κB pathway activation and may cause activation of cellular senescence in a paracrine manner, inflammaging and fibrosis in the kidney, and other tissues.

Automatic matches of the figure's words to Homo sapiens gene names (unchecked): CDKN2A, H3P10, TP53, TP63, TP73, CDKN1A, TCEAL1, NSG1, H3P16, NFKB1
